CCDC93 (coiled-coil domain containing 93)
Signalling relations curated in SPIKE. Organism: Homo sapiens.

Interacts with: IFT54 (Y2H) [PMID 17145710]